Caption: The p53 pathway. p53 is under normal conditions inactivated by murine double minute 2 (MDM2). When, e.g., DNA damage occurs, p53 dissociates from its regulatory MDM2 complex by various pathways. In this active state, phosphorylated p53 will induce a cell-cycle arrest to permit either repair and therefore survival of the cell or induce apoptosis to eliminate a damaged cell.
Paper: Transcription Factors in the Cellular Response to Charged Particle Exposure. Christine E. Hellweg, et al. Front Oncol. 2016;6:61. PMC4800317, F1
Pathway figure: The p53 pathway
